MNXR136376: mycolic acid synthase (C58)

Reaction: 16 CO2 (MNXM13) + 30 NADP(+) (MNXM5) + 15 ACP (MNXM740696) + Keto meroacid ACP (MNXM91621) + 17 H2O (WATER) = hexacosanoate (MNXM1833) + 16 Malonyl-acyl-carrierprotein- (MNXM731940) + 30 NADPH (MNXM738702)
Not balanced or not checked.

The same reaction in each source database:
- ModelSEED rxn10636 (mycolic acid synthase (C58); MYCSacp58): 30 NADPH + 47 H+ + 16 Malonyl-acyl-carrierprotein- + hexacosanoate = 17 H2O + 30 NADP + 16 CO2 + 15 ACP + keto meroacid ACP
